CEP135
Organism: Homo sapiens

Complexes listed under this subunit:
CEP135 x2 [PDB; PDB:5ng4, PDB:5fcn]